MNXR159019: Acetyl CoA C acyltransferase 3 oxoheptaryl CoA

Reaction: 3 oxoheptanoyl CoA + CoA = acetyl-CoA + Pentanoyl-CoA
Not balanced or not checked.
Compounds:
- 3 oxoheptanoyl CoA (MNXM1091891; biggM:3ohpcoa)
- CoA (MNXM727276; chebi:57287), C21H32N7O16P3S, charge -4, SMILES CC(C)(COP(=O)([O-])OP(=O)([O-])OC[C@H]1O[C@@H](N2C=NC3=C2N=CN=C3N)[C@H](O)[C@@H]1OP(=O)([O-])[O-])[C@@H](O)C(=O)NCCC(=O)NCCS
- acetyl-CoA (MNXM1104266; chebi:57288), C23H34N7O17P3S, charge -4, SMILES CC(=O)SCCNC(=O)CCNC(=O)[C@H](O)C(C)(C)COP(=O)([O-])OP(=O)([O-])OC[C@H]1O[C@@H](N2C=NC3=C2N=CN=C3N)[C@H](O)[C@@H]1OP(=O)([O-])[O-]
- Pentanoyl-CoA (MNXM733470; biggM:ptcoa)

The same reaction in each source database:
- BiGG KAT10 (Acetyl CoA C acyltransferase 3 oxoheptaryl CoA): Acetyl-CoA + Pentanoyl-CoA = Coenzyme A + 3 oxoheptanoyl CoA
